Type: synthetic organic

Targets:
- EP4 receptor [PTGER4] (agonist, selective; pEC50 8.1-10.3; human; PMID 19584306, 18516068)
- EP4 receptor [PTGER4] (agonist, selective; pKi 9.4; human)

Ligand: L902688